3 reactions in ModelSEED biochemistry, ordered through shared intermediates.

1. NADPH + O2 + H+ + Quercetin => H2O + NADP + 3,3',4',5,7,8-Hexahydroxyflavone
  quercetin 8-hydroxylase, rxn41496
2. S-Adenosyl-L-methionine + 3,3',4',5,7,8-Hexahydroxyflavone <=> S-Adenosyl-homocysteine + 2 H+ + 3,3',4',5,7-Pentahydroxy-8-methoxyflavone
  S-Adenosyl-L-methionine:3,3',4',5,7,8-hexahydroxyflavone 8-O-methyltransferase, rxn03049; EC 2.1.1.88
3. UDP-glucose + 3,3',4',5,7,8-Hexahydroxyflavone => UDP + 2 H+ + gossypetin 7-O-glucopyranoside
  unnamed reaction, rxn43570

The MetaCyc pathway above is gossypetin metabolism.
Classes: Flavonol Biosynthesis; Flavonoid Biosynthesis; Phenylpropanoid Derivative Biosynthesis; Secondary Metabolite Biosynthesis